A human gene variant entry

[Variations]
mutations; OmimVar: 300823

[Networks]
Glycosaminoglycan degradation (nt06012)
Lysosome (nt06551)

[Diseases]
Mucopolysaccharidosis type II (H00129)

[Drugs that target it]
Idursulfase: D04499<JP/US>
Idursulfase beta: D11025<JP>
Pabinafusp alfa: D11812<JP>
Tividenofusp alfa: D12806<US>
Verenafusp alfa: D13242

Name of this variant: IDS deficiency
KEGG variant 3423v1, Homo sapiens
Type: Loss of function
Gene: IDS  iduronate 2-sulfatase isoform a preproprotein

[References]
Flomen RH et al. Detection of point mutations and a gross deletion in six Hunter syndrome patients. Genomics 13:543-50 (1992) PMID:1639384
Sukegawa K et al. Intermediate form of mucopolysaccharidosis type II (Hunter disease): a C1327 to T substitution in the iduronate sulfatase gene. Biochem Biophys Res Commun 183:809-13 (1992) PMID:1550586
